D-Alanine metabolism (SABIO-RK pathway)

1. L-Alanine <-> D-Alanine
   alanine racemase (EC 5.1.1.1): Bacillus subtilis; Enterococcus faecalis; Escherichia coli alr (P0A6B4); Geobacillus stearothermophilus alr (P10724); Mycobacterium avium alr (Q9L888); Mycobacterium tuberculosis alr (P9WQA9); Pelagibacter ubique metC (Q4FME3); Pseudomonas aeruginosa; Pseudomonas fluorescens; Pyrococcus horikoshii PH0782 (O58478); Salmonella enteritidis A0A6C7HRU5, A0A6C7HV45, A0A6C7HVY8; Salmonella typhimurium dadX (P06191); Streptomyces lavendulae; Thermotoga maritima aar (Q9X0Z7), TM_1597 (Q9X1T3); Treponema denticola; Wolbachia pipientis aar (Q73GL9)
   D-amino-acid transaminase (EC 2.6.1.21): Bacillus sp. dat (P19938)
   amino-acid racemase (EC 5.1.1.10): Pyrococcus horikoshii PH0138 (O57878)
   inhibitors (-): 3-Chloro-D-alanine; 3-Chloro-L-alanine; 3-Fluoro-D-alanine; 3-Fluoro-L-alanine; O-Acetyl-D-serine; O-Carbamyl-D-serine
   cofactors: Pyridoxal phosphate
2. ATP + D-Alanine + Alanyl-poly(glycerolphosphate) <-> ADP + Phosphate + D-Alanyl-alanyl-poly(glycerolphosphate)
   D-alanine---alanyl-poly(glycerolphosphate) ligase (EC 6.3.2.16): Lactobacillus casei; Streptococcus pyogenes
   activators (+): Mg2+
   inhibitors (-): D-2-Aminobutanoylhydroxamate; D-2-Aminobutyrate; D-Alaninamide; D-Alanine hydroxamate; D-Alaninol; D-Serine
   cofactors: Mg2+
3. ATP + D-Alanine + Poly(ribitol phosphate) <-> Diphosphate + AMP + O-D-Alanyl-poly(ribitol phosphate)
4. Pyruvate + D-Amino acid <-> D-Alanine + 2-Oxo acid
5. 2-Oxoglutarate + D-Alanine <-> Pyruvate + D-Glutamate
   D-amino-acid transaminase (EC 2.6.1.21): Arabidopsis thaliana DAAT (Q8L493); Bacillus sp. dat (P19938); Lysinibacillus sphaericus dat (P54693)
   alanine transaminase (EC 2.6.1.2): Rattus norvegicus Gpt (P25409)
   inhibitors (-): D-Penicillamine
   cofactors: Pyridoxal phosphate
6. ATP + 2 D-Alanine <-> ADP + Phosphate + D-Alanyl-D-alanine
   D-alanine---D-alanine ligase (EC 6.3.2.4): Enterococcus faecalis vanB (Q06893); Enterococcus faecium vanA (P25051); Salmonella typhimurium
   inhibitors (-): Aminoalkyl phosphinate; Cycloserine